Pathway figure: Polyphenol-target network and associated signaling pathway and biological function
Paper: Identifying Candidate Polyphenols Beneficial for Oxidative Liver Injury through Multiscale Network Analysis. Sang Yun Han, et al. Curr Issues Mol Biol. 2024 Apr;46(4). PMC11049334, F2
Text mining of the figure suggests these Homo sapiens genes: MAPK1, PTGS2, NFKBIA, NOS2, NFKB1, TNF, MMP9

Caption: Polyphenol-target network and associated signaling pathway and biological function. (A) Polyphenol-target interaction network. Diamonds and circles represent polyphenols and targets, respectively. (B) Pathway and biological function enrichment of polyphenol targets. Bubble chart depicts pathways and biological functions linked to polyphenol targets. The x-axis shows the association significance, bubble size reflects the gene count involved, and color indicates the statistical significance of each pathway or function
